Organism: Ruta graveolens (Common rue)

Member: Chalcone synthase 1, gene CHS1, UniProt Q9FSB9, EC 2.3.1.74
  (E)-4-coumaroyl-CoA + 3 malonyl-CoA + 3 H(+) = 2',4,4',6'-tetrahydroxychalcone + 3 CO2 + 4 CoA [RHEA:11128]
Member: Chalcone synthase 2, gene CHS2, UniProt Q9FSB8, EC 2.3.1.74
  (E)-4-coumaroyl-CoA + 3 malonyl-CoA + 3 H(+) = 2',4,4',6'-tetrahydroxychalcone + 3 CO2 + 4 CoA [RHEA:11128]
Member: Chalcone synthase 3, gene CHS3, UniProt Q9FSB7, EC 2.3.1.74
  (E)-4-coumaroyl-CoA + 3 malonyl-CoA + 3 H(+) = 2',4,4',6'-tetrahydroxychalcone + 3 CO2 + 4 CoA [RHEA:11128]

Pathway: flavonoid biosynthesis (secondary metabolite biosynthesis) in Ruta graveolens (Common rue).
